Target: PINX1
Organism: Homo sapiens
Identifier: Q96BK5
Protein name: PIN2/TERF1-interacting telomerase inhibitor 1

Regulation collected from pathway and interaction resources:
1. PLK1 (Serine/threonine-protein kinase PLK1) inhibits (majority of sources) or activates PINX1 [PhosphoNetworks, PhosphoSite, SIGNOR, Wang, iPTMnet; PMID 20573420]
2. Signalling regulators without a cited paper, each activates PINX1: AKT1, CAMK2A, ILK, LCK, PIK3C3, TESK2, TNK2 [Wang]; CDK7, CSNK2A2, GRK5, MAP3K7, MAPK3 [PhosphoNetworks, Wang]
3. AR (Androgen receptor) regulates transcription of PINX1 [HTRIdb; PMID 20610535]
4. E2F4 (Transcription factor E2F4) regulates transcription of PINX1 [HTRIdb; PMID 17531812]
5. NR1I2 (Nuclear receptor subfamily 1 group I member 2) induces transcription of PINX1 [HTRI, HTRIdb, DoRothEA confidence D; PMID 19129222]
6. Phosphorylation at Ser110 by PLK1 [PhosphoSite, SIGNOR; PMID 20573420]
7. Phosphorylation at Ser117 by PLK1 [PhosphoSite, SIGNOR; PMID 20573420]
8. Phosphorylation at Thr141 by PLK1 [PhosphoSite, SIGNOR; PMID 20573420]
9. Phosphorylation at Ser226 by PLK1 [PhosphoSite, SIGNOR; PMID 20573420]
10. Phosphorylation at Thr317 by PLK1 [PhosphoSite, SIGNOR; PMID 20573420]
11. Binding partners, no direction known: AIDA [HuRI, IntAct; PMID 21900206, 32296183]; MCRS1 [InnateDB, Lit-BM-17; PMID 15044100]; NPM1 [HINT, IntAct, SPIKE; PMID 17353931, 28255170]; RPL23A [HINT, SPIKE; PMID 17353931, 33961781]; TERF1 [HINT, InnateDB, IntAct, LMPID, Lit-BM-17, SPIKE; PMID 11701125, 19164295, 27214791, 33961781, 21044950, 18202258, 26186194]; TERT [HINT, InnateDB, IntAct; PMID 11701125, 15381700, 28255170]

Intercellular roles and location: intracellular